Curated chemical-gene interactions, Comparative Toxicogenomics Database
Organism: organism not stated

The compound results in increased activity of protein:
- SSTR2 (PMID 16954443)

Compound: BIM 23120 (MeSH C519495)
